# ARID5A (AT-rich interaction domain 5A)

Organism: Homo sapiens
Source: CollecTRI
Content: signed transcription factor to target gene interactions collected from curated and text-mined resources

Targets with no sign in the literature, counted as activated by default (4):
- COL2A1 (collagen type II alpha 1 chain): ExTRI; PMID 21346191
- ESR1 (estrogen receptor 1): ExTRI; PMID 15941852
- MBP (myelin basic protein): ExTRI; PMID 7527040
- SRSF2 (serine and arginine rich splicing factor 2): ExTRI; PMID 15941852
